ATN1: pathway-derived functional interactions
Reactome functional interaction network. Organism: Homo sapiens.

ATN1 is acted on by [expression control] CTCF.